# Chlorophyll a Biosynthesis II (SMP0012038, PW012899)

Organism: Arabidopsis thaliana
Category: Metabolite Pathway / Metabolic

## Description
Chlorophyll a is the primary form of chlorophyll in plants. Chlorophylls are pigments that give plants their perceived green colour and are essential for photosynthesis, the process by which light energy is converted into chemical energy. Chlorophyll a, in particular, absorbs energy from wavelengths of violet-blue and orange-red light. Two pathways exist for chlorophyll a biosynthesis whereby geranylgeranyl diphosphate and 3,8-divinyl chlorophyllide a becomes chlorophyll a. Both of these pathways take place in the chloroplast. This is the second pathway of chlorophyll a biosynthesis. First, 3,8-divinyl protochlorophyllide a 8-vinyl-reductase converts 3,8-divinyl chlorophyllide into chlorophyllide a. Second, chlorophyll synthetase uses magnesium ion as a cofactor to convert chlorophyllide a and geranylgeranyl diphosphate into geranylgeranyl chlorophyll a. The next three reactions to synthesize chlorophyll a from geranylgeranyl chlorophyll a are catalyzed by the same enzyme, geranylgeranyl dehydrogenase. It converts geranylgeranyl chlorophyll a into dihydrogeranylgeranyl chlorophyll a, dihydrogeranylgeranyl chlorophyll a into tetrahydrogeranylgeranyl chlorophyll a, and tetrahydrogeranylgeranyl chlorophyll a into chlorophyll a.

## Proteins
geranylgeranyl dehydrogenase (AT1G74470, Q9CA67); chlorophyll synthetase (G4, Q38833); 3,8-divinyl protochlorophyllide a 8-vinyl-reductase (PCB2, Q1H537)

## Metabolites
3,8-divinyl chlorophyllide a; Chlorophyll a; Geranylgeranyl-PP; Hydrogen Ion; NADP; NADPH; Pyrophosphate; chlorophyllide a; dihydrogeranylgeranyl-chlorophyll a; geranylgeranyl-chlorophyll a; tetrahydrogeranylgeranyl-chlorophyll a

## Reactions
1. Hydrogen Ion + 3,8-divinyl chlorophyllide a + NADPH => chlorophyllide a + NADP; catalyst: 3,8-divinyl protochlorophyllide a 8-vinyl-reductase (PCB2); EC 1.3.1.75; in Chloroplast
2. Geranylgeranyl-PP + Hydrogen Ion + chlorophyllide a => geranylgeranyl-chlorophyll a + Pyrophosphate; catalyst: chlorophyll synthetase (G4); in Chloroplast
3. geranylgeranyl-chlorophyll a + Hydrogen Ion + NADPH => NADP + dihydrogeranylgeranyl-chlorophyll a; catalyst: geranylgeranyl dehydrogenase (AT1G74470); in Chloroplast
4. Hydrogen Ion + NADPH + dihydrogeranylgeranyl-chlorophyll a => tetrahydrogeranylgeranyl-chlorophyll a + NADP; catalyst: geranylgeranyl dehydrogenase (AT1G74470); in Chloroplast
5. tetrahydrogeranylgeranyl-chlorophyll a + Hydrogen Ion + NADPH => NADP + Chlorophyll a; catalyst: geranylgeranyl dehydrogenase (AT1G74470)

## Linked pathways
geranylgeranyl diphosphate biosynthesis via Geranylgeranyl-PP; 3,8-divinyl-chlorophyllide a biosynthesis via 3,8-divinyl chlorophyllide a

## References
PMID 9492312, PMID 8552034, PMID 15632054, PMID 15695432, PMID 11130714, PMID 10645728, PMID 27862469, PMID 11130712